Irf4 (MGI:MGI:1096873)
Organism: Mus musculus
Type: Gene Ontology causal activity model

Annotated activities:
- Irf4 acts causally upstream of or within positive regulation of transcription by RNA polymerase II [PMID 16428437]
- Irf4 acts causally upstream of or within myeloid dendritic cell differentiation [PMID 15184678]
- Irf4 acts causally upstream of or within positive regulation of DNA binding [PMID 16428437]
- Irf4 acts causally upstream of or within chromatin remodeling [PMID 16428437]
- Irf4 acts causally upstream of or within negative regulation of toll-like receptor signaling pathway [PMID 16236719]
- Irf4 has protein binding; input Myd88 [PMID 16236719]
Other statements:
- Irf4 (part of nucleosome) [PMID 16428437]